ZNF786 (Homo sapiens): relations recorded in Comparative Toxicogenomics Database

ZNF786 is affected by 2-palmitoylglycerol [PMID 37199045]; copper(II) sulfate [PMID 19549813]; crotonaldehyde [PMID 20471460]; formaldehyde [PMID 20655997]; hydrogen peroxide [PMID 21179406]; iron dichloride [PMID 35984750]; lead(0) [PMID 19921347]; temozolomide [PMID 31758290]; titanium dioxide [PMID 34973136]; valproic acid [PMID 25979313, 28853863, 29154799, 29201983].